mitogen-activated protein kinase kinase 5
KEGG ortholog K04463
Symbol: MAP2K5, MEK5
EC: 2.7.12.2

## Pathways
* MAPK signaling pathway (map04010)
* Gap junction (map04540)
* Neurotrophin signaling pathway (map04722)
* Oxytocin signaling pathway (map04921)
* Fluid shear stress and atherosclerosis (map05418)

## Functional classification
* KEGG Orthology (KO) > Brite Hierarchies > Protein families: metabolism > Protein kinases
* Enzymes > 2. Transferases > 2.7  Transferring phosphorus-containing groups > 2.7.12  Dual-specificity kinases (those acting on Ser/Thr and Tyr residues) > 2.7.12.2  mitogen-activated protein kinase kinase
* Protein kinases > Serine/threonine kinases: STE group > STE7 family

## Genes in model organisms
* Homo sapiens (human): MAP2K5
* Mus musculus (house mouse): Map2k5
* Rattus norvegicus (rat): Map2k5
* Danio rerio (zebrafish): map2k5

## Cross-references
* GO: 0004708

## References
* Zhou G et al. Components of a new human protein kinase signal transduction pathway. J Biol Chem 270:12665-9 (1995) PMID:7759517
